Reaction: Ester (MNXM1107662) + H2O (WATER) = Alcohol (MNXM730842) + Carboxylate (MNXM739615)
Not balanced or not checked.
Compounds:
- Ester (MNXM1107662; keggC:C02391), CO2*2, charge 0, SMILES [*]OC([*])=O
- H2O (WATER; mnx:WATER), H2O, charge 0, SMILES [H]O[H]
- Alcohol (MNXM730842; keggC:C00069), H4O*, charge 0, SMILES [H]O[*]([H])([H])[H]
- Carboxylate (MNXM739615; keggC:C00060), CO2*, charge -1, SMILES [*]C(=O)[O-]

The same reaction in each source database:
- KEGG: Ester + H2O <=> Alcohol + Carboxylate

Names: carboxylic-ester hydrolase; carboxylesterase
EC numbers: 3.1.1.1 (carboxylesterase)
Source identifiers: KEGG R00630
MetaNetX MNXR106614
